The Clostridium perfringens Enterotoxin (CPE) Family (TC 1.C.59)

Transporter Classification Database family. Class 1: Channels/Pores; subclass 1.C: Pore-Forming Toxins (Proteins and Peptides). 21 transport systems.

1.C.59.1.1  CPE (Clostridium perfringens Enterotoxin) has been used for suicide gene therapy for selective treatment of claudin-3-and-4-overexpressing tumors (Walther et al., 2011). It can be used as an oncoleaking/tumor eradication agent as this pore-forming protein exerts specific and rapid toxicity towards claudin-3- and -4-overexpressing cancers (Pahle et al. 2015). The crystal structure of Clostridium perfringens enterotoxin displays features of beta-pore-forming toxins (Kitadokoro et al., 2011). The N-terminal region (nCPE) mediates the cytotoxic effect through pore formation in the plasma membrane of the mammalian host cell. The C-terminal region (cCPE) binds to the second extracellular loop of a subset of claudins, Claudin-3 and claudin-4, with high affinity (Veshnyakova et al., 2010). cCPE is not cytotoxic but is a potent modulator of tight junctions. The toxin forms highly cation-selective channels in lipid bilayers (Benz and Popoff 2018). Mepacrine inhibits CPE-induced electrophysiology effects in artificial lipid bilayers lacking CPE receptors by blocking subunit oligomerization and pore formation (Freedman et al. 2017).
  Example: Enterotoxin of Clostridium perfringens (P01558) [Bacteria; Firmicutes]
  Substrates: molecule
  Protein: cpe (P01558) - Heat-labile enterotoxin B chain - Clostridium perfringens - Secreted
  Structures: 2QUO, 2XH6, 2YHJ, 3AM2, 3X29, 3ZIW, 3ZIX, 4P5H, 5b2g, 6AKE, 6AKF, 6AKG, 6OV2, 6OV3
  PMIDs: 3920076, 2802575, 8335373, 8162194, 7783636, 9593490, 12117935, 6303961, 2557378, 7960138, 2556374
  Pfam: PF03505

1.C.59.1.2  Enterotoxin of 703 aas
  Example: Enterotoxin of Clostridium massiliamazoniense
  Protein: WP_055070442.1 - enterotoxin - Clostridium massiliamazoniense

1.C.59.2.1  Neurotoxin of 623 aa
  Example: Haemagglutinin/neurotoxin precursor of Clostridium botulinum (P46085) [Clostridial species]
  Substrates: molecule
  Protein: HA-70 (P46085) - Hemagglutinin components HA-70 type C - Clostridium botulinum C phage (Clostridium botulinum C bacteriophage) - Secreted
  Structures: 2ZOE, 2ZS6, 4EN6, 4EN7, 4EN8, 4EN9
  PMIDs: 7802661, 8028579
  Pfam: PF03505

1.C.59.2.2  Enterotoxin of 625 aas
  Example: Enterotoxin of Clostridium cuniculi
  Protein: WP_133016979.1 - enterotoxin - Clostridium cuniculi

1.C.59.2.3  Botulinum neurotoxin hemagglutinin HA70 subunit of 629 aas
  Example: HA70 of Clostridium argentinense
  Protein: WP_039635747.1 - botulinum neurotoxin hemagglutinin HA70 subunit - Clostridium argentinense

1.C.59.3.1  The β-barrel pore-forming toxin (PFP), Monalysin. The soluble monomer is cleaved to yield oligomeric pores. The structure of a cleaved form lacking the transmembrane domain has been solved by x-ray crystalography and cryo-EM (PDB#4MJT; Leone et al. 2015). The structure displays an elongated shape, resembling those of beta-pore-forming toxins such as aerolysin, but it lacks the receptor binding domain. Pro-monalysin forms a stable doughnut-like 18-mer complex composed of two disk-shaped nonamers held together by N-terminal swapping of the pro-peptides. This is in contrast with the monomeric pro-form of the other beta-PFTs that are receptor-dependent for membrane interaction. The membrane-spanning region of pro-monalysin is fully buried in the center of the doughnut, suggesting that upon pro-peptide cleavage, the two disk-shaped nonamers can - and have to - dissociate to leave the transmembrane segments free to deploy and lead to pore formation. In contrast with other toxins, the delivery of 18 subunits at once, nearby the cell surface, may be used to by-pass the requirement for a receptor-dependent concentration to reach the threshold for oligomerization into the pore-forming complex (Leone et al. 2015).
  Example: Monalysin of Pseudomonas entomophila (pathogen of Drosophila) [Proteobacteria]
  Substrates: molecule
  Protein: mnl (Q1I8U1) - Monalysin - Pseudomonas entomophila (strain DSM 28517 / CCUG 61470 / CECT 7985 / L48)
  Structures: 4MJT, 4MKO, 4MKQ

1.C.59.3.2  Monalysin homologue of 245 aas
  Example: Monalysin homologue of Pseudomonas putida [Proteobacteria]
  Substrates: molecule
  Protein: T2HB07 - Uncharacterized protein - Pseudomonas putida NBRC 14164

1.C.59.3.3  Putative toxin of 264 aas
  Example: Putative toxin of Cystobacter fuscus [Proteobacteria]
  Substrates: molecule
  Protein: S9QFK5 - Uncharacterized protein - Cystobacter fuscus DSM 2262

1.C.59.4.1  Putative toxin, SmlA of 283 aas. Deleting the encoding gene gives rise to slime molds that can only form small aggregates. May regulate the secretion or processing of a secreted factor that regulates aggregate size.
  Example: SmlA of Dictyostelium discoideum (Slime mold) [Amoebozoa; Mecetozoa]
  Substrates: molecule
  Protein: smlA (P54661) - Small aggregate formation protein - Dictyostelium discoideum (Social amoeba) - Cytoplasm

1.C.59.4.2  Uncharacterized protein of250 aas
  Example: UP of Dictyostelium discoideum (Slime mold) [Amoebozoa; Mycetoza]
  Protein: DDB_G0295799 (C7G077) - Uncharacterized protein - Dictyostelium discoideum (Slime mold)

1.C.59.4.3  Uncharacterized protein of 271 aas, SmlA
  Example: UP of Polysphondylium pallidum (Cellular slime mold) [Amoebozoa (Mycetozoa)]
  Protein: D3BJL8 - Uncharacterized protein - Polysphondylium pallidum (Cellular slime mold)

1.C.59.4.4  Uncharacterized protein of 324 aas
  Example: UP of Cavenderia fasciculata (Slime mold) (Dictyostelium fasciculatum)
  Protein: F4PTI7 - Uncharacterized protein - Cavenderia fasciculata (strain SH3) (Slime mold)

1.C.59.5.1  uncharacterized protein of 408 aas, DwiI.
  Example: DwiI of Drosophila willistoni (Fruit fly)
  Protein: B4NJU1 - Uncharacterized protein - Drosophila willistoni (Fruit fly)

1.C.59.5.2  DUF1679 domain-containing protein of 354 aas
  Example: DUF1679 ptotein of Henriciella litoralis
  Protein: WP_084421818 - WP_084421818.1 DUF1679 domain-containing protein - Henriciella litoralis

1.C.59.5.3  Uncharacterized protein of 677 aas.
  Example: UP of Mycobacterium marinum
  Protein: RFZ63631.1 - Phosphotransferase enzyme family protein - Mycobacterium marinum

1.C.59.5.4  DUF1679 domain-containing protein of 488 aa
  Example: DUF1679 protein of Sphingomonas panacis
  Protein: WP_069203861.1 - DUF1679 domain-containing protein - Sphingomonas panacis

1.C.59.5.5  Uncharacterized protein of 414 aas
  Example: UP of Trichuris suis
  Protein: KHJ48003.1 - hypothetical protein D918_01268 - Trichuris suis

1.C.59.5.6  DUF1679 domain-containing protein of 323 aa
  Example: DUF1679 protein of Cyclobacterium amurskyense
  Protein: WP_048643629 - WP_048643629.1 DUF1679 domain-containing protein - Cyclobacterium amurskyense

1.C.59.5.7  Uncharacterized protein of 418 aas
  Example: UP of Zeugodacus cucurbitae (melon fly)
  Protein: XP_011197130 - XP_011197130.1 PREDICTED: uncharacterized protein LOC105221679 - Zeugodacus cucurbitae

1.C.59.5.8  Uncharacterized protein of 428 aas
  Example: UP of Cimex lectularius
  Protein: XP_014239154.1 - uncharacterized protein LOC106674453 - Cimex lectularius

1.C.59.5.9  Aminoglycoside phosphotransferase family protein of 330 aa
  Example: AGPase of Deinococcus ficus
  Protein: WP_051307439.1 - aminoglycoside phosphotransferase family protein - Deinococcus ficus